RHEA:27702: glucuronate isomerase

Enzyme classification: EC 5.3.1.12, glucuronate isomerase
Equation: aldehydo-D-galacturonate = keto-D-tagaturonate
Participants:
- aldehydo-D-galacturonate: CHEBI:12952; formula C6H9O7, charge -1; SMILES O=C[C@H](O)[C@@H](O)[C@@H](O)[C@H](O)C(=O)[O-]
- keto-D-tagaturonate [D-tagaturonate]: CHEBI:17886; formula C6H9O7, charge -1; SMILES O=C([O-])[C@@H](O)[C@H](O)[C@H](O)C(=O)CO
Reaction SMILES (left to right): [H]C(=O)[C@H](O)[C@@H](O)[C@@H](O)[C@H](O)C(=O)[O-]>>O=C([O-])[C@@H](O)[C@H](O)[C@H](O)C(=O)CO
Status: approved, chemically balanced.
Gene Ontology function: GO:0008880 glucuronate isomerase activity
Cross-references: EcoCyc GALACTUROISOM-RXN; MetaCyc GALACTUROISOM-RXN; KEGG R01983

Enzymes curated in Swiss-Prot (132 proteins, 132 organisms):
- Thermotoga maritima (strain ATCC 43589 / DSM 3109 / JCM 10099 / NBRC 100826 / MSB8): uxaC, Uronate isomerase (Q9WXR9; experimental; PMID:22925190)
- Actinobacillus succinogenes (strain ATCC 55618 / DSM 22257 / CCUG 43843 / 130Z): uxaC, Uronate isomerase (A6VKM8; by sequence model)
- Bacillus licheniformis (strain ATCC 14580 / DSM 13 / JCM 2505 / CCUG 7422 / NBRC 12200 / NCIMB 9375 / NCTC 10341 / NRRL NRS-1264 / Gibson 46): uxaC, Uronate isomerase (Q65F21; by sequence model)
- Bacillus pumilus (strain SAFR-032): uxaC, Uronate isomerase (A8FHC4; by sequence model)
- Bacillus subtilis (strain 168): uxaC, Uronate isomerase (O34808)
- Bacillus velezensis (strain DSM 23117 / BGSC 10A6 / LMG 26770 / FZB42) (Bacillus amyloliquefaciens subsp. plantarum): uxaC, Uronate isomerase (A7Z3M5; by sequence model)
- Bacteroides fragilis (strain ATCC 25285 / DSM 2151 / CCUG 4856 / JCM 11019 / LMG 10263 / NCTC 9343 / Onslow / VPI 2553 / EN-2): uxaC, Uronate isomerase (Q5LCT3; by sequence model)
- Bacteroides fragilis (strain YCH46): uxaC, Uronate isomerase (Q64TY9; by sequence model)
- Bacteroides thetaiotaomicron (strain ATCC 29148 / DSM 2079 / JCM 5827 / CCUG 10774 / NCTC 10582 / VPI-5482 / E50): uxaC, Uronate isomerase (Q8A9J2; by sequence model)
- Brachyspira hyodysenteriae (strain ATCC 49526 / WA1): uxaC, Uronate isomerase (C0QWA9; by sequence model)
- Brucella canis (strain ATCC 23365 / NCTC 10854 / RM-666): uxaC, Uronate isomerase (A9MC99; by sequence model)
- Brucella melitensis biotype 1 (strain ATCC 23456 / CCUG 17765 / NCTC 10094 / 16M): uxaC, Uronate isomerase (Q8YCQ2)
- Brucella suis (strain ATCC 23445 / NCTC 10510): uxaC, Uronate isomerase (A9WZA1; by sequence model)
- Brucella suis biovar 1 (strain 1330): uxaC, Uronate isomerase (Q8FVM4; by sequence model)
- Caldanaerobacter subterraneus subsp. tengcongensis (strain DSM 15242 / JCM 11007 / NBRC 100824 / MB4) (Thermoanaerobacter tengcongensis): uxaC, Uronate isomerase (Q8R8Q6; by sequence model)
- Caldicellulosiruptor bescii (strain ATCC BAA-1888 / DSM 6725 / KCTC 15123 / Z-1320) (Anaerocellum thermophilum): uxaC, Uronate isomerase (B9MS46; by sequence model)
- Caldicellulosiruptor saccharolyticus (strain ATCC 43494 / DSM 8903 / Tp8T 6331): uxaC, Uronate isomerase (A4XKU9; by sequence model)
- Caulobacter vibrioides (strain ATCC 19089 / CIP 103742 / CB 15) (Caulobacter crescentus): uxaC, Uronate isomerase (Q9A874; by sequence model)
- Caulobacter vibrioides (strain NA1000 / CB15N) (Caulobacter crescentus): uxaC, Uronate isomerase (B8H5V4; by sequence model)
- Cellvibrio japonicus (strain Ueda107) (Pseudomonas fluorescens subsp. cellulosa): uxaC, Uronate isomerase (B3PBK5; by sequence model)
- Clostridium acetobutylicum (strain ATCC 824 / DSM 792 / JCM 1419 / IAM 19013 / LMG 5710 / NBRC 13948 / NRRL B-527 / VKM B-1787 / 2291 / W): uxaC, Uronate isomerase (Q97L70; by sequence model)
- Clostridium perfringens (strain 13 / Type A): uxaC, Uronate isomerase (Q8XP14; by sequence model)
- Corynebacterium efficiens (strain DSM 44549 / YS-314 / AJ 12310 / JCM 11189 / NBRC 100395): uxaC, Uronate isomerase (Q8FMX2; by sequence model)
- Corynebacterium glutamicum (strain ATCC 13032 / DSM 20300 / JCM 1318 / BCRC 11384 / CCUG 27702 / LMG 3730 / NBRC 12168 / NCIMB 10025 / NRRL B-2784 / 534): uxaC, Uronate isomerase (Q8NMT1)
- Cronobacter sakazakii (strain ATCC BAA-894) (Enterobacter sakazakii): uxaC, Uronate isomerase (A7MIR9; by sequence model)
- Cutibacterium acnes (strain DSM 16379 / KPA171202) (Propionibacterium acnes): uxaC, Uronate isomerase (Q6A5D0; by sequence model)
- Edwardsiella ictaluri (strain 93-146): uxaC, Uronate isomerase (C5BH54; by sequence model)
- Endomicrobium trichonymphae: uxaC, Uronate isomerase (B1GZ68; by sequence model)
- Escherichia coli (strain 55989 / EAEC): uxaC, Uronate isomerase (B7LH20; by sequence model)
- Escherichia coli (strain ATCC 8739 / DSM 1576 / NBRC 3972 / NCIMB 8545 / WDCM 00012 / Crooks): uxaC, Uronate isomerase (B1IRM5; by sequence model)
- Escherichia coli (strain K12 / DH10B): uxaC, Uronate isomerase (B1XG96; by sequence model)
- Escherichia coli (strain K12 / MC4100 / BW2952): uxaC, Uronate isomerase (C4ZR08; by sequence model)
- Escherichia coli (strain K12): uxaC, Uronate isomerase (P0A8G3)
- Escherichia coli (strain SE11): uxaC, Uronate isomerase (B6I464; by sequence model)
- Escherichia coli (strain SMS-3-5 / SECEC): uxaC, Uronate isomerase (B1LFJ0; by sequence model)
- Escherichia coli O127:H6 (strain E2348/69 / EPEC): uxaC, Uronate isomerase (B7UIZ9; by sequence model)
- Escherichia coli O139:H28 (strain E24377A / ETEC): uxaC, Uronate isomerase (A7ZRX6; by sequence model)
- Escherichia coli O157:H7: uxaC, Uronate isomerase (Q8XAI7; by sequence model)
- Escherichia coli O157:H7 (strain EC4115 / EHEC): uxaC, Uronate isomerase (B5YRY4; by sequence model)
- Escherichia coli O17:K52:H18 (strain UMN026 / ExPEC): uxaC, Uronate isomerase (B7ND80; by sequence model)
- Escherichia coli O1:K1 / APEC: uxaC, Uronate isomerase (A1AG09; by sequence model)
- Escherichia coli O45:K1 (strain S88 / ExPEC): uxaC, Uronate isomerase (B7MB25; by sequence model)
- Escherichia coli O6:H1 (strain CFT073 / ATCC 700928 / UPEC): uxaC, Uronate isomerase (P0A8G4)
- Escherichia coli O6:K15:H31 (strain 536 / UPEC): uxaC, Uronate isomerase (Q0TD14; by sequence model)
- Escherichia coli O7:K1 (strain IAI39 / ExPEC): uxaC, Uronate isomerase (B7NJV5; by sequence model)
- Escherichia coli O8 (strain IAI1): uxaC, Uronate isomerase (B7LZZ6; by sequence model)
- Escherichia coli O81 (strain ED1a): uxaC, Uronate isomerase (B7N095; by sequence model)
- Escherichia coli O9:H4 (strain HS): uxaC, Uronate isomerase (A8A4Q0; by sequence model)
- Escherichia fergusonii (strain ATCC 35469 / DSM 13698 / CCUG 18766 / IAM 14443 / JCM 21226 / LMG 7866 / NBRC 102419 / NCTC 12128 / CDC 0568-73): uxaC, Uronate isomerase (B7LMX3; by sequence model)
- Flavobacterium johnsoniae (strain ATCC 17061 / DSM 2064 / JCM 8514 / BCRC 14874 / CCUG 350202 / NBRC 14942 / NCIMB 11054 / UW101) (Cytophaga johnsonae): uxaC, Uronate isomerase (A5FC03; by sequence model)
- Geobacillus stearothermophilus (Bacillus stearothermophilus): uxaC, Uronate isomerase (Q9ZFL8)
- Geobacillus thermodenitrificans (strain NG80-2): uxaC, Uronate isomerase (A4IP75; by sequence model)
- Haemophilus influenzae (strain 86-028NP): uxaC, Uronate isomerase (Q4QPJ6; by sequence model)
- Haemophilus influenzae (strain PittGG): uxaC, Uronate isomerase (A5UFL7; by sequence model)
- Halalkalibacterium halodurans (strain ATCC BAA-125 / DSM 18197 / FERM 7344 / JCM 9153 / C-125) (Bacillus halodurans): uxaC, Uronate isomerase (Q9KEZ4; by sequence model)
- Histophilus somni (strain 2336) (Haemophilus somnus): uxaC, Uronate isomerase (B0URH4; by sequence model)
- Klebsiella variicola (strain 342) (Klebsiella pneumoniae): uxaC, Uronate isomerase (B5XTW7; by sequence model)
- Lachnoclostridium phytofermentans (strain ATCC 700394 / DSM 18823 / ISDg) (Clostridium phytofermentans): uxaC, Uronate isomerase (A9KNI7; by sequence model)
- Lachnospira eligens (strain ATCC 27750 / DSM 3376 / VPI C15-48 / C15-B4) (Eubacterium eligens): uxaC, Uronate isomerase (C4Z5P8; by sequence model)
- Lactococcus lactis subsp. cremoris (strain MG1363): uxaC, Uronate isomerase (A2RJK5; by sequence model)
- Lactococcus lactis subsp. cremoris (strain SK11): uxaC, Uronate isomerase (Q02XT4; by sequence model)
- Lactococcus lactis subsp. lactis (strain IL1403) (Streptococcus lactis): uxaC, Uronate isomerase (Q9CF53; by sequence model)
- Latilactobacillus sakei subsp. sakei (strain 23K) (Lactobacillus sakei subsp. sakei): uxaC, Uronate isomerase (Q38ZF1; by sequence model)
- Mannheimia succiniciproducens (strain KCTC 0769BP / MBEL55E): uxaC, Uronate isomerase (Q65V59; by sequence model)
- Marinomonas sp. (strain MWYL1): uxaC, Uronate isomerase (A6VZ14; by sequence model)
- Mesorhizobium japonicum (strain LMG 29417 / CECT 9101 / MAFF 303099) (Mesorhizobium loti (strain MAFF 303099)): uxaC, Uronate isomerase (Q98EW1; by sequence model)
- Nostoc punctiforme (strain ATCC 29133 / PCC 73102): uxaC, Uronate isomerase (Q9KHA1; by sequence model)
- Oceanobacillus iheyensis (strain DSM 14371 / CIP 107618 / JCM 11309 / KCTC 3954 / HTE831): uxaC, Uronate isomerase (Q8CXN4; by sequence model)
- Opitutus terrae (strain DSM 11246 / JCM 15787 / PB90-1): uxaC, Uronate isomerase (B1ZP77; by sequence model)
- Pectobacterium atrosepticum (strain SCRI 1043 / ATCC BAA-672) (Erwinia carotovora subsp. atroseptica): uxaC, Uronate isomerase (Q6D9H0; by sequence model)
- Pectobacterium carotovorum subsp. carotovorum (strain PC1): uxaC, Uronate isomerase (C6DKE7; by sequence model)
- Phenylobacterium zucineum (strain HLK1): uxaC, Uronate isomerase (B4RGF5; by sequence model)
- Phocaeicola vulgatus (strain ATCC 8482 / DSM 1447 / JCM 5826 / CCUG 4940 / NBRC 14291 / NCTC 11154) (Bacteroides vulgatus): uxaC, Uronate isomerase (A6L4U4; by sequence model)
- Photorhabdus laumondii subsp. laumondii (strain DSM 15139 / CIP 105565 / TT01) (Photorhabdus luminescens subsp. laumondii): uxaC, Uronate isomerase (Q7N9X5; by sequence model)
- Rhizobium meliloti (strain 1021) (Ensifer meliloti) (Sinorhizobium meliloti): uxaC, Uronate isomerase (Q92V04; by sequence model)
- Rhizorhabdus wittichii (strain DSM 6014 / CCUG 31198 / JCM 15750 / NBRC 105917 / EY 4224 / RW1) (Sphingomonas wittichii): uxaC, Uronate isomerase (A5V7I1; by sequence model)
- Salmonella agona (strain SL483): uxaC, Uronate isomerase (B5F623; by sequence model)
- Salmonella arizonae (strain ATCC BAA-731 / CDC346-86 / RSK2980): uxaC, Uronate isomerase (A9MQL9; by sequence model)
- Salmonella choleraesuis (strain SC-B67): uxaC, Uronate isomerase (Q57JX8; by sequence model)
- Salmonella dublin (strain CT_02021853): uxaC, Uronate isomerase (B5FV01; by sequence model)
- Salmonella enteritidis PT4 (strain P125109): uxaC, Uronate isomerase (B5QYB2; by sequence model)
- Salmonella gallinarum (strain 287/91 / NCTC 13346): uxaC, Uronate isomerase (B5RE96; by sequence model)
- Salmonella heidelberg (strain SL476): uxaC, Uronate isomerase (B4THM8; by sequence model)
- Salmonella newport (strain SL254): uxaC, Uronate isomerase (B4T5P8; by sequence model)
- Salmonella paratyphi A (strain AKU_12601): uxaC, Uronate isomerase (B5BFV0; by sequence model)
- Salmonella paratyphi A (strain ATCC 9150 / SARB42): uxaC, Uronate isomerase (Q5PMP8; by sequence model)
- Salmonella paratyphi B (strain ATCC BAA-1250 / SPB7): uxaC, Uronate isomerase (A9N4U7; by sequence model)
- Salmonella paratyphi C (strain RKS4594): uxaC, Uronate isomerase (C0PYB6; by sequence model)
- Salmonella schwarzengrund (strain CVM19633): uxaC, Uronate isomerase (B4TVB3; by sequence model)
- Salmonella typhi: uxaC, Uronate isomerase (Q8Z3R7; by sequence model)
- Salmonella typhimurium (strain LT2 / SGSC1412 / ATCC 700720): uxaC, Uronate isomerase (Q8ZM23; by sequence model)
- Serratia proteamaculans (strain 568): uxaC, Uronate isomerase (A8GJX5; by sequence model)
- Shigella boydii serotype 18 (strain CDC 3083-94 / BS512): uxaC, Uronate isomerase (B2U1U1; by sequence model)
- Shigella boydii serotype 4 (strain Sb227): uxaC, Uronate isomerase (Q31WU2; by sequence model)
- Shigella flexneri: uxaC, Uronate isomerase (P0A8G5)
- Shigella flexneri serotype 5b (strain 8401): uxaC, Uronate isomerase (Q0T0H6; by sequence model)
- Shigella sonnei (strain Ss046): uxaC, Uronate isomerase (Q3YXD9; by sequence model)
- Shouchella clausii (strain KSM-K16) (Alkalihalobacillus clausii): uxaC, Uronate isomerase (Q5WJC1; by sequence model)
- Solibacter usitatus (strain Ellin6076): uxaC, Uronate isomerase (Q01VN6; by sequence model)
- Sphingopyxis alaskensis (strain DSM 13593 / LMG 18877 / RB2256) (Sphingomonas alaskensis): uxaC, Uronate isomerase (Q1GNM2; by sequence model)
- Staphylococcus haemolyticus (strain JCSC1435): uxaC, Uronate isomerase (Q4L320; by sequence model)
- Streptococcus agalactiae serotype III (strain NEM316): uxaC, Uronate isomerase (Q8E6A3; by sequence model)
- Streptococcus agalactiae serotype Ia (strain ATCC 27591 / A909 / CDC SS700): uxaC, Uronate isomerase (Q3K204; by sequence model)
- Streptococcus agalactiae serotype V (strain ATCC BAA-611 / 2603 V/R): uxaC, Uronate isomerase (Q8E0M9; by sequence model)
- Streptococcus equi subsp. equi (strain 4047): uxaC, Uronate isomerase (C0MA32; by sequence model)
- Streptococcus equi subsp. zooepidemicus (strain H70): uxaC, Uronate isomerase (C0MCL4; by sequence model)
- Streptococcus equi subsp. zooepidemicus (strain MGCS10565): uxaC, Uronate isomerase (B4U237; by sequence model)
- Streptococcus pneumoniae (strain 70585): uxaC, Uronate isomerase (C1CAV7; by sequence model)
- Streptococcus uberis (strain ATCC BAA-854 / 0140J): uxaC, Uronate isomerase (B9DSL9; by sequence model)
- Thermotoga neapolitana (strain ATCC 49049 / DSM 4359 / NBRC 107923 / NS-E): uxaC, Uronate isomerase (B9K773; by sequence model)
- Thermotoga petrophila (strain ATCC BAA-488 / DSM 13995 / JCM 10881 / RKU-1): uxaC, Uronate isomerase (A5IL06; by sequence model)
- Thermotoga sp. (strain RQ2): uxaC, Uronate isomerase (B1LA87; by sequence model)
- Vibrio parahaemolyticus serotype O3:K6 (strain RIMD 2210633): uxaC, Uronate isomerase (Q87FH3; by sequence model)
- Vibrio vulnificus (strain CMCP6): uxaC, Uronate isomerase (Q8D556; by sequence model)
- Vibrio vulnificus (strain YJ016): uxaC, Uronate isomerase (Q7MBZ3; by sequence model)
- Xanthomonas campestris pv. campestris (strain 8004): uxaC, Uronate isomerase (Q4UNX6; by sequence model)
- Xanthomonas campestris pv. campestris (strain ATCC 33913 / DSM 3586 / NCPPB 528 / LMG 568 / P 25): uxaC, Uronate isomerase (Q8P3F4; by sequence model)
- Xanthomonas campestris pv. campestris (strain B100): uxaC, Uronate isomerase (B0RZ13; by sequence model)
- Xanthomonas citri pv. citri (strain 306): uxaC, Uronate isomerase (Q8PET9; by sequence model)
- Xanthomonas euvesicatoria pv. vesicatoria (strain 85-10) (Xanthomonas campestris pv. vesicatoria): uxaC, Uronate isomerase (Q3BMC5; by sequence model)
- Xanthomonas oryzae pv. oryzae (strain KACC10331 / KXO85): uxaC, Uronate isomerase (Q9AM27; by sequence model)
- Xanthomonas oryzae pv. oryzae (strain MAFF 311018): uxaC, Uronate isomerase (Q2NXQ2; by sequence model)
- Yersinia enterocolitica serotype O:8 / biotype 1B (strain NCTC 13174 / 8081): uxaC, Uronate isomerase (A1JR25; by sequence model)
- Yersinia pestis: uxaC, Uronate isomerase (Q8ZIC6; by sequence model)
- Yersinia pestis (strain Pestoides F): uxaC, Uronate isomerase (A4THL9; by sequence model)
- Yersinia pestis bv. Antiqua (strain Angola): uxaC, Uronate isomerase (A9R1P0; by sequence model)
- Yersinia pestis bv. Antiqua (strain Antiqua): uxaC, Uronate isomerase (Q1C300; by sequence model)
- Yersinia pestis bv. Antiqua (strain Nepal516): uxaC, Uronate isomerase (Q1CMK0; by sequence model)
- Yersinia pseudotuberculosis serotype I (strain IP32953): uxaC, Uronate isomerase (Q665N8; by sequence model)
- Yersinia pseudotuberculosis serotype IB (strain PB1/+): uxaC, Uronate isomerase (B2K3C6; by sequence model)
- Yersinia pseudotuberculosis serotype O:1b (strain IP 31758): uxaC, Uronate isomerase (A7FE06; by sequence model)
- Yersinia pseudotuberculosis serotype O:3 (strain YPIII): uxaC, Uronate isomerase (B1JL96; by sequence model)

Literature: PMID:14409051
